Organism: Rickettsia canadensis (strain McKiel)

Member: Cysteine desulfurase IscS, gene iscS (A1E_02335), UniProt A8EYH9, EC 2.8.1.7
  (sulfur carrier)-H + L-cysteine = (sulfur carrier)-SH + L-alanine [RHEA:43892]
  Cofactors: pyridoxal 5'-phosphate
  Location: Cytoplasm
  Function: Master enzyme that delivers sulfur to a number of partners involved in Fe-S cluster assembly, tRNA modification or cofactor biosynthesis. Catalyzes the removal of elemental sulfur atoms from cysteine to produce alanine. Functions as a sulfur delivery protein for Fe-S cluster synthesis onto IscU, an Fe-S scaffold assembly protein, as well as other S acceptor proteins.
  Evidence for the pathway: by sequence model

Pathway: iron-sulfur cluster biosynthesis (cofactor biosynthesis) in Rickettsia canadensis (strain McKiel).
